Glycoprotein phospho-D-mannose (cpd02486) in ModelSEED biochemistry

formula C6H10O9PR, charge -2, mass 982.0; SMILES *O[C@H]1O[C@H](COP(=O)([O-])[O-])[C@@H](O)[C@H](O)[C@@H]1O

Synonyms: GLYCOPROTEIN-PHOSPHO-D-MANNOSE; a 3-phospho-alpha-D-Man-(1->2)-alpha-D-Man-(1->2)-alpha-D-Man-(1->3)-[alpha-D-Man-(1->2)-alpha-D-Man-(1->3)-[alpha-D-Man-(1->6)]-alpha-D-Man-(1->6)]-beta-D-Man-(1->4)-beta-D-GlcNAc-(1->4)-alpha-D-GlcNAc-L-asparaginyl-[lysosomal protein]; glycoprotein-phospho-D-mannose

KEGG C04010; MetaCyc GLYCOPROTEIN-PHOSPHO-D-MANNOSE

Formed in:
- H2O + Glycoprotein N-acetyl-D-glucosaminyl-phospho-D-mannose <=> H+ + N-Acetyl-D-glucosamine + Glycoprotein phospho-D-mannose (rxn03036, EC 3.1.4.45)
- H2O + Glycoprotein N-acetyl-D-glucosaminyl-phospho-D-mannose <=> H+ + N-Acetyl-beta-D-glucosamine + Glycoprotein phospho-D-mannose (rxn15458, EC 3.1.4.45)
- H2O + LYSOSOMAL-ENZYME-N-ETCETERA-MANNOSE <=> H+ + N-Acetyl-beta-D-glucosamine + Glycoprotein phospho-D-mannose (rxn43192, EC 3.1.4.45)